Organism: Escherichia coli O157:H7 (strain EC4115 / EHEC)

Sub-pathway: AMP from IMP
Step 1 of 2: Adenylosuccinate synthetase, gene purA (ECH74115_5693), UniProt B5Z2I3, EC 6.3.4.4
  IMP + L-aspartate + GTP = N(6)-(1,2-dicarboxyethyl)-AMP + GDP + phosphate + 2 H(+) [RHEA:15753]
  Cofactors: Mg(2+)
  Location: Cytoplasm
  Function: Plays an important role in the de novo pathway of purine nucleotide biosynthesis. Catalyzes the first committed step in the biosynthesis of AMP from IMP.
  Evidence for the pathway: by sequence model

Pathway: AMP biosynthesis via de novo pathway (purine metabolism) in Escherichia coli O157:H7 (strain EC4115 / EHEC).
